chlorogenic acid biosynthesis II

Organism: Arabidopsis thaliana
Source: AraCyc PMN 17

Reaction steps:
1. 4-coumarate + coenzyme A + ATP => (E)-4-coumaroyl-CoA + AMP + pyrophosphate (EC 6.2.1.12; 4-COUMARATE--COA-LIGASE-RXN)
   enzyme: 4-coumarate--CoA ligase, encoded by OPCL1 (AT1G20510), AT3G48990, AT1G20480, AT1G20500, AT5G38120, AT1G20490
   enzyme: 4-coumarate coenzyme A ligase, encoded by 4CL1 (AT1G51680); evidence: PMID 10417722. Note: 4-coumarate coenzyme A ligase is encoded by a gene family of three members, 4CL1, 4CL2 and 4CL3. The 4CL1, 4CL2 and 4CL3 proteins were expressed in E. coli where they were shown to have different substrate specificities. 4CL1 has higher substrate specificity for 4-coumarate and caffeate than ferulate. 4CL2 has higher specificity for caffeate than coumarate, and ferulate is not a substrate of 4CL2. 4CL3 has higher specificity for 4-coumarate than caffeate and ferulate. All three proteins are also able to convert cinnamate, albeit with low efficiency, and none would convert sinapate.
   enzyme: 4-coumarate-CoA ligase, encoded by 4CL1 (AT1G51680), 4CL3 (AT1G65060), 4CL2 (AT3G21240); evidence: PMID 10417722. Note: 4-coumarate coenzyme A ligase is encoded by a gene family of three members, 4CL1, 4CL2 and 4CL3. The 4CL1, 4CL2 and 4CL3 proteins were expressed in E. coli where they were shown to have different substrate specificities. 4CL1 has higher substrate specificity for 4-coumarate and caffeate than ferulate. 4CL2 has higher specificity for caffeate than coumarate, and ferulate is not a substrate of 4CL2. 4CL3 has higher specificity for 4-coumarate than caffeate and ferulate. All three proteins are also able to convert cinnamate, albeit with low efficiency, and none would convert sinapate.
   enzyme: 4-coumarate--CoA ligase-like 1, encoded by ACOS5 (AT1G62940); evidence: PMID 19218397. Note: ACOS5 (AT1G62940) is an acyl-CoA synthase and is preferentially expressed in the flowers. It is proposed to be involved in sporopollenin monomer biosynthesis. ACOS5 mutant produced no pollen in mature anthers. Pollen wall formation was severely compromised with an apparently lack of sporopollenin. In vitro enzyme assay of the recombinant protein indicated broad substrate specificity for medium- to long-chain fatty acids, with a preference for substituted fatty acids carrying a hydroxyl group at position C8 to C16 [PMID 19218397].
2. L-quinate + (E)-4-coumaroyl-CoA => trans-5-O-(4-coumaroyl)-D-quinate + coenzyme A (EC 2.3.1.99; RXN-2601)
   enzyme: 4-coumaroyl-CoA:quinate O-(hydroxycinnamoyl)transferase, encoded by AT5G48930
3. trans-5-O-(4-coumaroyl)-D-quinate + dioxygen + a reduced [NADPH-hemoprotein reductase] => chlorogenate + H2O + an oxidized [NADPH-hemoprotein reductase] (EC 1.14.14.96; 1.14.13.36-RXN)
   enzyme: CYP98A8, encoded by AT1G74540; evidence: PMID 19762055. Note: Metabolite profiles were compared between a T-DNA insertion knock-out line of CYP98A8 and the wild type plants [PMID 19762055]. In the mutant, the production of trihydroxyferuloyl spermidine and dihydroxyferuloylsinapoyl spermidine was replaced by triferuloyl spermidine, which suggested CYP98A8 functions in the hydroxylation of triferuloyl spermidine. Similarly, increased accumulation of tricoumaroyl spermidine was found in the mutant, indicating that CYP98A8 is also involved in the hydroxylation step of tricoumaroyl spermidine.
   enzyme: tricoumaroylspermidine meta-hydroxylase, encoded by CYP98A9 (AT1G74550); evidence: PMID 19779199. Note: CYP98A9 is a member of the cytochrome p450 family of enzymes. Several lines of evidence including analysis of mutant plants with reduced and elevated levels of CYP98A9 and characterization of the recombinant CYP98A9 enzyme suggest that this enzyme catalyzes the meta attachment of hydroxyl residues to any of the phenolic rings of tricoumaroyl spermidine [PMID 19779199]. Interestingly, although the reaction catalyzed by this enzyme is depicted as a single step, there is evidence that CYP98A9 releases a mono- and a di-hydroxylated intermediate that can be subject to methylation [PMID 19779199]. CYP98A9 participates in the formation of N1,N5-di(hydroxyferuloyol)- N10-sinapoylspermidine, an important constituent of pollen. This gene appears to be expressed in young flower buds and inflorescence tips with notably high levels of expression in the tapetum and pollen. It is also expressed in root tips [PMID 19779199].
   enzyme: 5-O-(4-coumaroyl)-D-quinate 3'-monooxygenase, encoded by AT5G09970
   enzyme: p-coumaroyl shikimate/quinate 3'-hydroxylase, encoded by REF8 (AT2G40890); located in endoplasmic reticulum; evidence: PMID 11967091, 11967092, 11429408. Note: The enzyme activity towards substrate 4-coumarate is low[PMID 11967091]. However, it very actively converts the shikimate and quinate esters of 4-coumarate[PMID 11429408].
4. shikimate + (E)-4-coumaroyl-CoA => trans-5-O-(4-coumaroyl)shikimate + coenzyme A (EC 2.3.1.133; 2.3.1.133-RXN)
   enzyme: shikimate O-hydroxycinnamoyltransferase, encoded by AT1G65450, AT5G57840
   enzyme: hydroxycinnamoyl-CoA: shikimate/quinate hydroxycinnamoyltransferase, encoded by AT5G48930
   follows step 1
5. trans-5-O-(4-coumaroyl)shikimate + a reduced [NADPH-hemoprotein reductase] + dioxygen => 5-O-caffeoylshikimate + an oxidized [NADPH-hemoprotein reductase] + H2O (EC 1.14.14.96; RXN-2581)
   enzyme: CYP98A8, encoded by AT1G74540; evidence: PMID 19762055. Note: Metabolite profiles were compared between a T-DNA insertion knock-out line of CYP98A8 and the wild type plants [PMID 19762055]. In the mutant, the production of trihydroxyferuloyl spermidine and dihydroxyferuloylsinapoyl spermidine was replaced by triferuloyl spermidine, which suggested CYP98A8 functions in the hydroxylation of triferuloyl spermidine. Similarly, increased accumulation of tricoumaroyl spermidine was found in the mutant, indicating that CYP98A8 is also involved in the hydroxylation step of tricoumaroyl spermidine.
   enzyme: tricoumaroylspermidine meta-hydroxylase, encoded by CYP98A9 (AT1G74550); evidence: PMID 19779199. Note: CYP98A9 is a member of the cytochrome p450 family of enzymes. Several lines of evidence including analysis of mutant plants with reduced and elevated levels of CYP98A9 and characterization of the recombinant CYP98A9 enzyme suggest that this enzyme catalyzes the meta attachment of hydroxyl residues to any of the phenolic rings of tricoumaroyl spermidine [PMID 19779199]. Interestingly, although the reaction catalyzed by this enzyme is depicted as a single step, there is evidence that CYP98A9 releases a mono- and a di-hydroxylated intermediate that can be subject to methylation [PMID 19779199]. CYP98A9 participates in the formation of N1,N5-di(hydroxyferuloyol)- N10-sinapoylspermidine, an important constituent of pollen. This gene appears to be expressed in young flower buds and inflorescence tips with notably high levels of expression in the tapetum and pollen. It is also expressed in root tips [PMID 19779199].
   enzyme: 5-O-(4-coumaroyl)-D-quinate 3'-monooxygenase, encoded by AT5G09970
   enzyme: p-coumaroyl shikimate/quinate 3'-hydroxylase, encoded by REF8 (AT2G40890); located in endoplasmic reticulum; evidence: PMID 11967091, 11967092, 11429408. Note: The enzyme activity towards substrate 4-coumarate is low[PMID 11967091]. However, it very actively converts the shikimate and quinate esters of 4-coumarate[PMID 11429408].

Genes (28): OPCL1, AAE3, AT1G20480, AT1G20500, 4CL1, 4CL8, ACOS5, AT1G20490, 4CL3, 4CL2, HCT, CYP98A8, CYP98A9, CYP78A7, CYP98A3, GLC, AT5G57840, AT3G23840, AT5G42830, EPS1, PEL3, AT5G67150, AT3G50270, AT3G50300, AT2G39980, AT5G07850, AT5G01210, AT5G07870

Identifier: PWY-6040
Pathway class: Cinnamate Biosynthesis
References: PMID 2821918

Summary:
Supporting evidence for this pathway in Arabidopsis thaliana col: Enzyme(s) that catalyzes one or more of the key reactions in this pathway were predicted in Arabidopsis thaliana col. Summary from MetaCyc: Chlorogenic acid (5-O-caffeoyl-D-quinic acid) is one of the most widespread hydroxycinnamic acid derivatives in the plant kingdom. Their physiological roles include defense, disease resistance and role in growth regulation [PMID 2821918]. The reaction is strictly dependent on molecular oxygen and on NADPH as reducing cofactor. only one enzyme species which is responsible for the hydroxylation of the 5-O-(4-coumaric) esters of both D-quinate and shikimate. The activity of this enzyme is greatly increased by in vivo irradiation of the cells with blue/uv light. Biosynthesis of the predominant caffeic acid conjugates in carrot Daucus carota cells occurs via the corresponding 4-coumaric acid esters. Thus, in this system, 5-O-(4-coumaroyl)-D-quinate can be seen as the final intermediate in the chlorogenic acid pathway.
